Alcoholic Steatohepatitis
Organism: Homo sapiens
Source: DisGeNet, disease

Members (3):
1. CYP2E1, PPARA, SOD1